Curated chemical-gene interactions, Comparative Toxicogenomics Database
Organism: Danio rerio

The compound results in increased expression of mRNA:
- abcb10, abcb4, abcc2, abcc4, abhd10b, acadsb, ace2, acot16, acox1, acsl5, acss2, actr5, ada, adap2, adck1, adgrg4a, adh8b, adtrp1, agpat9l, alas2, alpi.2, ampd3b, amy2a, angptl3, ankra2, anpepb.1, aoc1, ap1g2, ap1m3, apoa4b.2, apoda.2, apoob, arhgap20b, arhgap42a, arr3b, asah2, asb14b, asgr1a, atn1, atp1a1a.3, atp1b2b, atp5meb, atp5mf, baiap2b, bco1l, birc2, blvra, bmal1b, btbd2a, btbd3a, btd, c3a.2, c6.2, c6ast3, c6ast4, calm2a, camk2g2, camk2n1b, ccdc14, ccdc90b, ccne1, ccser1, cd36, cd83, cdhr2, cdin1, cdk2ap2, cel.1, cel.2, cela1.1, cela1.6, ces3, cfb, cfd, chchd4a, chek2, chia.1, chia.2, chia.5, chrna8, chrne, chs1, ciapin1, cideb, ckmt1, ckmt2a, clcn2c, cldni, clic5b, cmtr2, cndp2, col9a1b, cops6, cox17, cox4i1l, cox7c, cox8b, cpa1, cpa4, cpa5, cpeb4a, cpt1ab, cpt2, cpz, cry1b, cry3a, cry3b, cry5, crybgx, crygm2d1, crygm2d10, crygm2d2, crygm2d21, csnk1g2b, cth, ctrb.1, ctrl, ctsbb, ctsd, ctsh, ctsl.1, cutc, cyb5a, cyb5r2, cyp1a, cyp2ad2, cyp2k18, cyp2k19, cyp2k6, cyp2n13, cyp2p8, cyp2p9, cyp3a65, cyp3c4, cyp46a1.3, cyp46a1.4, cyp4t8, cyp51a1, dab2, dazap1, dda1, ddc, ddhd2, ints6l, dgat1a, dgcr8, dhrs13b.2, dhtkd1, dis3, dlst (PMID 31545209)
- dmxl2, dnah12, dnaja3a, dnajc21, dnajc6, dnttip2, dpep1, dpp4, dus3l, dusp23b, dusp6, ebp, ech1, eef2a.2, eevs, egr1, ehmt1b, eif1axb, eif4eb, eif4ebp1, eif4g3b, ela2, ela2l, ela3l, elp5, enpp7.1, eny2, epb41b, epdl2, esf1, etnppl, exosc2, exosc3, exosc9, eya1, f11r.2, f2r2.2, fabp10a, fabp1b.1, fabp2, fabp6, fads2, faim2b, fam167aa, fam169ab, mims1b, tslig3a, fbxl8, fbh1, fech, fgf19, fgg, fn1a, folr, foxm1, foxn2b, frmd5b, ftr27, ftr64, ftsj3, fxyd11, gab1, gamt, gba2, gcdha, gda, gfra2a, gigyf2, gjc4a.1, glb1l, gls2b, gnaia, gnl2, gnl3, gnl3l, gpd1l, gpr39, grinab, grk5, gsta.1, gsto1, gsto2, gstt1b, guca1ab.1, gucy1a1, haao, haus1, hbae1.3, HBZ, hdac3, heatr1, hells, hgh1, hhla2b.2, higd1a, hk1, hkdc1, hmbsb, hmgcs1, hnmt, hnrnpd, hnrnph3, hpdb, hprt1, hpxa, hsd11b1la, hsp90b1, hspa14, hspa4b, hspa9, idh1, idh3b, idh3g, ifng1, igsf9a, il1b, il6, inpp5kb, ipo4, ipo9, itga2.2, itgb2, jam2b, kansl2, kif13a, kifbp, knl1, lad1, lars1b, leap2, lgals9l3, lgmn, lhpp, lman2lb, lmf2b, lpcat3, lratb.2, lrig1, lrp2b, lsm8, lta4h, magoh, malrd1, maoa, map7d3, marchf5, mat1a, mat2ab, mbtps1, mdh1ab (PMID 31545209)
- me2, med11, meltf, mep1a.1, mep1a.2, mettl2a, mfsd12a, mogat2, mphosph6, mpv17l2, mrpl18, mrpl23, mrpl28, mrpl51, mthfd2, mthfr, mtpap, mybbp1a, myclb, myhc4, myo15b, myo7bb, myoz1a, naalad2, ncam3, ncapg2, ndst2a, ndufa13, ngdn, nherf4a, nherf4b, nle1, nmnat1-rbp7a, nmt1b, nod1, nol8, nop16, nop2, nop58, npas2, npc1l1, npm1a, nr0b2a, nr3c1, nxnl1, oat, oca2, ociad2, opcml, orc1, ost4, pa2g4b, palmda, parp12b, pask, paxbp1, pcdh1g1, pck1, pcyt1bb, pdcd10a, pdcd2l, pdia2, pdxkb, pdzk1, pecr, pex5, pfkpb, phf20b, phkb, phyh, pigo, pla2g1b, plac8.1, plrg1, pm20d1.1, pnp4b, pole, polr2l, polr3b, polr3h, porb, ppfibp1b, ppil1, ppm1na, pprc1, prdx3, prkcaa, prkcz, prkg3, prss1, prss59.1, prss59.2, psda, psmc1a, ptcd2, ptpdc1b, ptprh, qrich1, rassf10a, raver1, rbmx2, rc3h1a, rcan1b, rcc2, relch, rexo4, rfc4, rfc5, rfk, rfx4, rgs3a, rh50, rhbdl2, rhcgl1, ric8b, rida, rlf, rnf126, rnf128a, rnps1, rpa3, rpf1, rpf2, rpia, rpl32, rpl38, rps6ka3b, rps6kl1, rrm2, rrn3, rrp8, rwdd1, rxfp2a, samd11, samd1b, scarb1, sccpdha.1, scel, scin, sec14l7, sec31a, selenoe, selenoi, serpina1, serpinf2a, sfmbt1, sgpl1, sgta, shank3a, shank3b (PMID 31545209)
- shoc2, skia, slc10a2, slc12a10.2, slc13a4, slc15a1a, slc15a1b, slc19a2, slc19a3a, slc22a16, slc67a1, slc22a2, slc25a16, slc25a25b, slc25a29, slc25a44b, slc26a3.2, slc28a1, slc29a1b, slc2a11b, slc30a7, slc3a2a, slc43a2b, slc4a1a, slc6a19a.1, slc6a19a.2, slc6a19b, slc7a2, smarcad1a, smpdl3b, snrpd1, snu13a, snx9b, soat1, spink4, sptssa, srd5a2a, srr, srsf10b, ssrp1a, stat2, stk24a, stx10, stx5a, suclg2, sult1st2, sult1st3, sult1st6, sult3st2, sult3st3, synpo2la, tagln3b, tbc1d7, tbl1x, tbl3, fastkd4, tcnba, tdo2a, tefm, tfa, tfr1a, tfr2, tgfbr3, thumpd2, timm22, tm4sf4, tm4sf5, tmcc1b, tmem126a, tmem259, tmem263, tmem86b, tmprss3a, tmsb1, tnfaip8l3, tnksb, tomm70, trap1, trim36, trit1, tsfm, tspan36, ttc4, ttr, txna, tymp, ugt1a1, ugt1a5, ugt2a1, ugt5a2, ugt5a4, ugt5b4, ugt5d1, upb1, usp12a, usp45, usp54a, utp11, utp4, utp6, vamp5, vil1, vps26a, vrk1, vwa11, vwa2, wars1, wdfy3, wdr89, xkr8.2, zanl, zbtb46, zeb2a, znf1005, znf1140, noazfp (PMID 31545209)

The compound results in decreased expression of mRNA:
- abcb6b, abhd17ab, abhd8b, abi3a, abtb1, acadl, ackr3b, aco2, acsl1a, ada2a, adamts15a, tle5, agbl5, aifm1, akr1a1a, alpk2, amer3, amigo3, ank2a, apobb.2, ar, arf3b, arhgef10lb, arhgef16, arhgef40, arid3c, arl4d, arl6ip1, arrdc3a, arrdc3b, asmt, atat1, ate1, atp11a, atp2b1b, atp8a2, b4galnt2.1, bach2b, barhl1a, bbc3, bcl11bb, bicdl2l, bmpr1bb, brwd3, btbd16, btbd7, c2cd4a, cacna1fb, calhm1a, camta1a, carmil3, cass4, ccdc171, ccdc92, ccn2b, ccpg1, ccz1, cdk19, cdk5, cdkn1ca, tmem121b, cep83, cert1a, cfbl, chmp1b, chrm1b, ciarta, cisha, cnga3a, cnot7, cnrip1b, cntnap2a, col11a1a, col27a1a, col27a1b, cpm, cpt1a2b, creb5a, crispld1a, crx, csdc2a, csrnp1a, ctdspla, cul5b, cxcr4a, cyfip2, cyp2r1, cyp2v1, cyt1l, dachc, dbpb, dcaf11, dchs1b, ddr2l, dixdc1a, dld, dmtn, doc2a, dok4, dpp3, dtx3, dusp3a, dvl1a, efemp2b, egr4, emc2, emilin3a, en2a, enoph1, epb41l5, etv5a, exd3, f3a, fam168b, fam184b, fam199x, fbxw4, fhdc1, flrt2, fosab, fosb, foxe1, foxj3, fzd3b, g6pd, gabarapa, gabra3, gabra5, gabra6b, gabrb4, glmnb, glulb, gpbp1l1, gpr137c, gps2, grid2, grin2ab, grm8b, gspt1, h1-10, h1-0, hao2, hapln1b, hcar1-4, hcn4l, he1.1, he1.2, helb, her12, histh1l1 (PMID 31545209)
- hlx1, hmces, hmgn7, hspb9, igsf3, igsf9b, ikbke, il12rb2l, impdh1a, insyn2a, ism1, itgb4, jarid2b, jcada, jmjd4, josd1, june, kcnc3b, kcnd1, kcnh8, kcnj12b, kiaa1549la, klf2b, klf3, klf9, klhdc8b, klhl24a, krt18b, krt4, lgals1l1, lhx5, lmo4a, lmo7b, lmod2b, lnx1, lnx2a, lpar6b, lrpprc, lrrc45, lrrc74a, lrrc8da, lrrk1, ly6pge, lyst, mafgb, man2a2, map1b, mapre3a, mast2, mccc1, mef2d, mfsd8l1, micu3b, mid1, mideasa, minar1, mlf2, mrtfab, mtcl2, mtdha, mthfd1l, mycb, myo10l1, myripb, aspnat, nav2a, ncam2b, ndrg1b, ndst2b, nelfa, neurod4, nfkbib, nhlh2, nkx2.7, nlgn1, nos1, nosip, npas1, npas4a, npdc1b, npepps, npffr1l3, npffr2a, npvf, nr1d1, nr1d4a, nr1d4b, nr2f1b, nr4a1, nrxn2a, nsd1b, nyx, omgb, opn1lw2, osr1, otud1, p3h4, pamr1b, pard3aa, pax7a, pbx1b, pcdh1a, pcdh1g11, pcdh1g3, pcdh1g30, pdgfc, pdzd8, pdzrn3b, per1a, per1b, pfdn5, pfn1, phc2a, phkg1b, picalma, pik3c2a, pik3r3b, pip4k2aa, plek2, plekha1a, plppr4a, pold1, ponzr4, pou2f3, ppp1r27a, ppp3ccb, prkd1, prph2b, prr14, psme4b, ptpn11b, rab11fip3, rab3c, rarab, rasgrf2a, rdh10a, rgl3a, rilpl1, rorab, rpgrip1, rpgrip1l, rpl10, rusf1, rxrgb, sall3a, sde2, selenop, septin8b, serac1, serpina10a (PMID 31545209)
- sez6l2, sgip1b, sh3tc2, shank2b, shisa9a, shroom2b, shroom3, slc16a12a, slc16a6b, slc24a6a, slc4a4b, slf2, smarcc2, smc1a, smc3, snx16, snx29, sorbs2a, sort1a, spega, spinb, spon1b, spred1, srrm2, st14b, st18, stau1, stom, stxbp1b, sulf2b, svila, synj1, syt14a, tagln2, tapbp.2, tardbpa, tcap, tg, tgfb1a, thsd7ba, timm17a, tiparp, tmeff2a, tmem184ba, tmprss9, tnksa, tnrc6ba, tnrc6c2, tns2a, tns2b, tp53, tppp2, tprg1l, trim35-9, trpm4a, tspan9b, ttc27, ttll3, tub, uba2, ubr2, ubxn6, uckl1b, ulk2, unm_hu7912, uqcc5, usp53b, vat1, vmn2r1, vps8, vsx1, vti1a, xpo4, xrcc6, ythdc1, zbed4, zc3h13, zc3h14, zc3h7bb, zeb2b, zfhx4, zfp36l2, zmym2, znf341, znf385a, znf395a, znf804a, znrf3 (PMID 31545209)

The compound affects the expression of mRNA:
- abcd3a, abcg8, alms1, atrn, bcl6aa, cacnb3a, cbfa2t3, cdh13, cfdp1, coro1a, cxcl18b, cxcl8b.1, dmtf1, dnaja3b, ep300a, faxcb, fhl3a, gcsha, grin1b, igf2b, il10, inavab, micos13, mrpl45, mrps31, mtmr7b, ndst3, nfe2l1a, nphp4, pcdh1g18, pcdh1g26, pcdh1g28, pfkmb, pkdcca, pld2, pnkp, ppap2d, rab1bb, rgn, rhot1b, rnf180b, rps12, rragca, samd10b, sema6bb, sh3glb1a, slc16a9a, slc25a26, spata20, srgn, stau2, tasorb, tle2b, tmem106bb, tnfa, ube2wb, uqcrq, vps16, wdr48a, nsd2, xpo7 (PMID 31545209)

The compound results in increased expression of protein:
- cat (PMID 31545209)

Effects on cell and tissue processes:
- the compound affects extraembryonic membrane development, in Yolk Sac (PMID 31545209)
- the compound results in increased lipid oxidation, in Embryo, Nonmammalian (PMID 31545209)
- [the compound results in increased lipid oxidation] which results in increased abundance of Malondialdehyde, in Embryo, Nonmammalian (PMID 31545209)
- the compound results in increased negative regulation of macrophage differentiation, in Embryo, Nonmammalian (PMID 31545209)
- the compound results in increased negative regulation of neutrophil differentiation, in Embryo, Nonmammalian (PMID 31545209)
- the compound results in increased positive regulation of superoxide dismutase activity, in Embryo, Nonmammalian (PMID 31545209)

Compound: phosphinothricin (MeSH C003121)
